two-component system, CitB family, response regulator CitB
KEGG ortholog K07702
Symbol: dpiA, citB

Pathways
  Two-component system (map02020)

Functional classification
  KEGG Orthology (KO) > Brite Hierarchies > Protein families: signaling and cellular processes > Two-component system
  Two-component system > CitB family > CitA-CitB (citrate fermentation)

Genes in model organisms
  Escherichia coli K-12 MG1655: dpiA

Cross-references
  COG: COG4565
  GO: 0000156

References
  Ingmer H et al. Destabilized inheritance of pSC101 and other Escherichia coli plasmids by DpiA, a novel two-component system regulator. Mol Microbiol 29:49-59 (1998) PMID:9701802 [E.coli]
